diazepinylbenzoic acid
Danio rerio, Comparative Toxicogenomics Database, MeSH C438269

Effects on cell and tissue processes:
- diazepinylbenzoic acid promotes the reaction [triphenyl phosphate results in increased pericardium morphogenesis], in Embryo, Nonmammalian, Pericardium (PMID 29529285)
